MNXR160198: reaction in the MetaNetX namespace

Reaction: 3-Oxohexanoyl-CoA|3-Ketohexanoyl-CoA + CoA = acetyl-CoA + butanoyl-CoA
Not balanced or not checked.
Compounds:
- 3-Oxohexanoyl-CoA|3-Ketohexanoyl-CoA (MNXM1093500; biggM:oxo3hexcoa)
- CoA (MNXM727276; chebi:57287), C21H32N7O16P3S, charge -4, SMILES CC(C)(COP(=O)([O-])OP(=O)([O-])OC[C@H]1O[C@@H](N2C=NC3=C2N=CN=C3N)[C@H](O)[C@@H]1OP(=O)([O-])[O-])[C@@H](O)C(=O)NCCC(=O)NCCS
- acetyl-CoA (MNXM1104266; chebi:57288), C23H34N7O17P3S, charge -4, SMILES CC(=O)SCCNC(=O)CCNC(=O)[C@H](O)C(C)(C)COP(=O)([O-])OP(=O)([O-])OC[C@H]1O[C@@H](N2C=NC3=C2N=CN=C3N)[C@H](O)[C@@H]1OP(=O)([O-])[O-]
- butanoyl-CoA (MNXM1104300; chebi:57371), C25H38N7O17P3S, charge -4, SMILES CCCC(=O)SCCNC(=O)CCNC(=O)[C@H](O)C(C)(C)COP(=O)([O-])OP(=O)([O-])OC[C@H]1O[C@@H](N2C=NC3=C2N=CN=C3N)[C@H](O)[C@@H]1OP(=O)([O-])[O-]

The same reaction in each source database:
- BiGG OX3HECOA: Acetyl-CoA + Butanoyl-CoA + H+ = Coenzyme A + 3-Oxohexanoyl-CoA|3-Ketohexanoyl-CoA
